PCB 180 (part 16 of 17)
Mus musculus, Comparative Toxicogenomics Database, MeSH C410127

- [2,4,4'-trichlorobiphenyl co-treated with 2,5,2',5'-tetrachlorobiphenyl co-treated with 2,4,5,2',5'-pentachlorobiphenyl co-treated with 2,2',3',4,4',5-hexachlorobiphenyl co-treated with 2,4,5,2',4',5'-hexachlorobiphenyl co-treated with PCB 180] results in decreased expression of TMEM130 mRNA (PMID 25510870)
- [2,4,4'-trichlorobiphenyl co-treated with 2,5,2',5'-tetrachlorobiphenyl co-treated with 2,4,5,2',5'-pentachlorobiphenyl co-treated with 2,2',3',4,4',5-hexachlorobiphenyl co-treated with 2,4,5,2',4',5'-hexachlorobiphenyl co-treated with PCB 180] results in decreased expression of TMEM132E mRNA (PMID 25510870)
- [2,4,4'-trichlorobiphenyl co-treated with 2,5,2',5'-tetrachlorobiphenyl co-treated with 2,4,5,2',5'-pentachlorobiphenyl co-treated with 2,2',3',4,4',5-hexachlorobiphenyl co-treated with 2,4,5,2',4',5'-hexachlorobiphenyl co-treated with PCB 180] results in decreased expression of TMEM160 mRNA (PMID 25510870)
- [2,4,4'-trichlorobiphenyl co-treated with 2,5,2',5'-tetrachlorobiphenyl co-treated with 2,4,5,2',5'-pentachlorobiphenyl co-treated with 2,2',3',4,4',5-hexachlorobiphenyl co-treated with 2,4,5,2',4',5'-hexachlorobiphenyl co-treated with PCB 180] results in decreased expression of TMEM163 mRNA (PMID 25510870)
- [2,4,4'-trichlorobiphenyl co-treated with 2,5,2',5'-tetrachlorobiphenyl co-treated with 2,4,5,2',5'-pentachlorobiphenyl co-treated with 2,2',3',4,4',5-hexachlorobiphenyl co-treated with 2,4,5,2',4',5'-hexachlorobiphenyl co-treated with PCB 180] results in increased expression of TMEM171 mRNA (PMID 25510870)
- [2,4,4'-trichlorobiphenyl co-treated with 2,5,2',5'-tetrachlorobiphenyl co-treated with 2,4,5,2',5'-pentachlorobiphenyl co-treated with 2,2',3',4,4',5-hexachlorobiphenyl co-treated with 2,4,5,2',4',5'-hexachlorobiphenyl co-treated with PCB 180] results in decreased expression of TMEM179 mRNA (PMID 25510870)
- [2,4,4'-trichlorobiphenyl co-treated with 2,5,2',5'-tetrachlorobiphenyl co-treated with 2,4,5,2',5'-pentachlorobiphenyl co-treated with 2,2',3',4,4',5-hexachlorobiphenyl co-treated with 2,4,5,2',4',5'-hexachlorobiphenyl co-treated with PCB 180] results in decreased expression of TMEM181A mRNA (PMID 25510870)
- [2,4,4'-trichlorobiphenyl co-treated with 2,5,2',5'-tetrachlorobiphenyl co-treated with 2,4,5,2',5'-pentachlorobiphenyl co-treated with 2,2',3',4,4',5-hexachlorobiphenyl co-treated with 2,4,5,2',4',5'-hexachlorobiphenyl co-treated with PCB 180] results in decreased expression of TMEM181B-PS mRNA (PMID 25510870)
- [2,4,4'-trichlorobiphenyl co-treated with 2,5,2',5'-tetrachlorobiphenyl co-treated with 2,4,5,2',5'-pentachlorobiphenyl co-treated with 2,2',3',4,4',5-hexachlorobiphenyl co-treated with 2,4,5,2',4',5'-hexachlorobiphenyl co-treated with PCB 180] results in decreased expression of TMEM229B mRNA (PMID 25510870)
- [2,4,4'-trichlorobiphenyl co-treated with 2,5,2',5'-tetrachlorobiphenyl co-treated with 2,4,5,2',5'-pentachlorobiphenyl co-treated with 2,2',3',4,4',5-hexachlorobiphenyl co-treated with 2,4,5,2',4',5'-hexachlorobiphenyl co-treated with PCB 180] results in increased expression of TMEM252 mRNA (PMID 25510870)
- [2,4,4'-trichlorobiphenyl co-treated with 2,5,2',5'-tetrachlorobiphenyl co-treated with 2,4,5,2',5'-pentachlorobiphenyl co-treated with 2,2',3',4,4',5-hexachlorobiphenyl co-treated with 2,4,5,2',4',5'-hexachlorobiphenyl co-treated with PCB 180] results in decreased expression of TMEM255A mRNA (PMID 25510870)
- [2,4,4'-trichlorobiphenyl co-treated with 2,5,2',5'-tetrachlorobiphenyl co-treated with 2,4,5,2',5'-pentachlorobiphenyl co-treated with 2,2',3',4,4',5-hexachlorobiphenyl co-treated with 2,4,5,2',4',5'-hexachlorobiphenyl co-treated with PCB 180] results in decreased expression of TMEM38A mRNA (PMID 25510870)
- [2,4,4'-trichlorobiphenyl co-treated with 2,5,2',5'-tetrachlorobiphenyl co-treated with 2,4,5,2',5'-pentachlorobiphenyl co-treated with 2,2',3',4,4',5-hexachlorobiphenyl co-treated with 2,4,5,2',4',5'-hexachlorobiphenyl co-treated with PCB 180] results in increased expression of TMEM51OS1 mRNA (PMID 25510870)
- [2,4,4'-trichlorobiphenyl co-treated with 2,5,2',5'-tetrachlorobiphenyl co-treated with 2,4,5,2',5'-pentachlorobiphenyl co-treated with 2,2',3',4,4',5-hexachlorobiphenyl co-treated with 2,4,5,2',4',5'-hexachlorobiphenyl co-treated with PCB 180] results in decreased expression of TMPRSS11A mRNA (PMID 25510870)
- [2,4,4'-trichlorobiphenyl co-treated with 2,5,2',5'-tetrachlorobiphenyl co-treated with 2,4,5,2',5'-pentachlorobiphenyl co-treated with 2,2',3',4,4',5-hexachlorobiphenyl co-treated with 2,4,5,2',4',5'-hexachlorobiphenyl co-treated with PCB 180] results in increased expression of TMPRSS13 mRNA (PMID 25510870)
- [2,4,4'-trichlorobiphenyl co-treated with 2,5,2',5'-tetrachlorobiphenyl co-treated with 2,4,5,2',5'-pentachlorobiphenyl co-treated with 2,2',3',4,4',5-hexachlorobiphenyl co-treated with 2,4,5,2',4',5'-hexachlorobiphenyl co-treated with PCB 180] results in decreased expression of TMPRSS2 mRNA (PMID 25510870)
- [2,4,4'-trichlorobiphenyl co-treated with 2,5,2',5'-tetrachlorobiphenyl co-treated with 2,4,5,2',5'-pentachlorobiphenyl co-treated with 2,2',3',4,4',5-hexachlorobiphenyl co-treated with 2,4,5,2',4',5'-hexachlorobiphenyl co-treated with PCB 180] results in decreased expression of TMT1A3 mRNA (PMID 25510870)
- [2,4,4'-trichlorobiphenyl co-treated with 2,5,2',5'-tetrachlorobiphenyl co-treated with 2,4,5,2',5'-pentachlorobiphenyl co-treated with 2,2',3',4,4',5-hexachlorobiphenyl co-treated with 2,4,5,2',4',5'-hexachlorobiphenyl co-treated with PCB 180] results in decreased expression of TMTC3 mRNA (PMID 25510870)
- [2,4,5,2',4',5'-hexachlorobiphenyl co-treated with PCB 180 co-treated with 2,4,5,2',5'-pentachlorobiphenyl] inhibits the reaction [Lipopolysaccharides results in increased expression of TNF mRNA] (PMID 26141388)
- [2,4,5,2',4',5'-hexachlorobiphenyl co-treated with PCB 180 co-treated with 2,4,5,2',5'-pentachlorobiphenyl] inhibits the reaction [Lipopolysaccharides results in increased secretion of TNF protein] (PMID 26141388)
- [2,4,5,2',4',5'-hexachlorobiphenyl co-treated with PCB 180] inhibits the reaction [Lipopolysaccharides results in increased expression of TNF mRNA] (PMID 26141388)
- [2,4,5,2',4',5'-hexachlorobiphenyl co-treated with PCB 180] inhibits the reaction [Lipopolysaccharides results in increased secretion of TNF protein] (PMID 26141388)
- [2,4,5,2',4',5'-hexachlorobiphenyl co-treated with PCB 180] results in increased expression of TNF mRNA (PMID 24978599)
- [2,4,5,2',5'-pentachlorobiphenyl co-treated with 2,4,5,2',4',5'-hexachlorobiphenyl co-treated with PCB 180] results in increased expression of TNF mRNA (PMID 24978599)
- [2,4,5,2',5'-pentachlorobiphenyl co-treated with PCB 180] inhibits the reaction [Lipopolysaccharides results in increased expression of TNF mRNA] (PMID 26141388)
- [2,4,5,2',5'-pentachlorobiphenyl co-treated with PCB 180] inhibits the reaction [Lipopolysaccharides results in increased secretion of TNF protein] (PMID 26141388)
- [2,4,5,2',5'-pentachlorobiphenyl co-treated with PCB 180] results in increased expression of TNF mRNA (PMID 24978599)
- PCB 180 inhibits the reaction [Lipopolysaccharides results in increased expression of and results in increased secretion of TNF protein] (PMID 26141388)
- PCB 180 inhibits the reaction [Lipopolysaccharides results in increased expression of TNF mRNA] (PMID 26141388)
- PCB 180 inhibits the reaction [Lipopolysaccharides results in increased secretion of TNF protein] (PMID 26141388)
- [2,4,4'-trichlorobiphenyl co-treated with 2,5,2',5'-tetrachlorobiphenyl co-treated with 2,4,5,2',5'-pentachlorobiphenyl co-treated with 2,2',3',4,4',5-hexachlorobiphenyl co-treated with 2,4,5,2',4',5'-hexachlorobiphenyl co-treated with PCB 180] results in decreased expression of TNFRSF8 mRNA (PMID 25510870)
- [2,4,4'-trichlorobiphenyl co-treated with 2,5,2',5'-tetrachlorobiphenyl co-treated with 2,4,5,2',5'-pentachlorobiphenyl co-treated with 2,2',3',4,4',5-hexachlorobiphenyl co-treated with 2,4,5,2',4',5'-hexachlorobiphenyl co-treated with PCB 180] results in decreased expression of TNFRSF9 mRNA (PMID 25510870)
- [2,4,4'-trichlorobiphenyl co-treated with 2,5,2',5'-tetrachlorobiphenyl co-treated with 2,4,5,2',5'-pentachlorobiphenyl co-treated with 2,2',3',4,4',5-hexachlorobiphenyl co-treated with 2,4,5,2',4',5'-hexachlorobiphenyl co-treated with PCB 180] results in decreased expression of TNFSF12 mRNA (PMID 25510870)
- [2,4,4'-trichlorobiphenyl co-treated with 2,5,2',5'-tetrachlorobiphenyl co-treated with 2,4,5,2',5'-pentachlorobiphenyl co-treated with 2,2',3',4,4',5-hexachlorobiphenyl co-treated with 2,4,5,2',4',5'-hexachlorobiphenyl co-treated with PCB 180] results in decreased expression of TNIP3 mRNA (PMID 25510870)
- [2,4,4'-trichlorobiphenyl co-treated with 2,5,2',5'-tetrachlorobiphenyl co-treated with 2,4,5,2',5'-pentachlorobiphenyl co-treated with 2,2',3',4,4',5-hexachlorobiphenyl co-treated with 2,4,5,2',4',5'-hexachlorobiphenyl co-treated with PCB 180] results in increased expression of TNRC18 mRNA (PMID 25510870)
- [2,4,4'-trichlorobiphenyl co-treated with 2,5,2',5'-tetrachlorobiphenyl co-treated with 2,4,5,2',5'-pentachlorobiphenyl co-treated with 2,2',3',4,4',5-hexachlorobiphenyl co-treated with 2,4,5,2',4',5'-hexachlorobiphenyl co-treated with PCB 180] results in decreased expression of TNS3 mRNA (PMID 25510870)
- [2,4,4'-trichlorobiphenyl co-treated with 2,5,2',5'-tetrachlorobiphenyl co-treated with 2,4,5,2',5'-pentachlorobiphenyl co-treated with 2,2',3',4,4',5-hexachlorobiphenyl co-treated with 2,4,5,2',4',5'-hexachlorobiphenyl co-treated with PCB 180] results in decreased expression of TOMM7 mRNA (PMID 25510870)
- [2,4,4'-trichlorobiphenyl co-treated with 2,5,2',5'-tetrachlorobiphenyl co-treated with 2,4,5,2',5'-pentachlorobiphenyl co-treated with 2,2',3',4,4',5-hexachlorobiphenyl co-treated with 2,4,5,2',4',5'-hexachlorobiphenyl co-treated with PCB 180] results in increased expression of TOP2A mRNA (PMID 25510870)
- [2,4,4'-trichlorobiphenyl co-treated with 2,5,2',5'-tetrachlorobiphenyl co-treated with 2,4,5,2',5'-pentachlorobiphenyl co-treated with 2,2',3',4,4',5-hexachlorobiphenyl co-treated with 2,4,5,2',4',5'-hexachlorobiphenyl co-treated with PCB 180] results in decreased expression of TOPAZ1 mRNA (PMID 25510870)
- [2,4,4'-trichlorobiphenyl co-treated with 2,5,2',5'-tetrachlorobiphenyl co-treated with 2,4,5,2',5'-pentachlorobiphenyl co-treated with 2,2',3',4,4',5-hexachlorobiphenyl co-treated with 2,4,5,2',4',5'-hexachlorobiphenyl co-treated with PCB 180] results in increased expression of TOPBP1 mRNA (PMID 25510870)
- [2,4,4'-trichlorobiphenyl co-treated with 2,5,2',5'-tetrachlorobiphenyl co-treated with 2,4,5,2',5'-pentachlorobiphenyl co-treated with 2,2',3',4,4',5-hexachlorobiphenyl co-treated with 2,4,5,2',4',5'-hexachlorobiphenyl co-treated with PCB 180] results in decreased expression of TOR3A mRNA (PMID 25510870)
- [2,4,4'-trichlorobiphenyl co-treated with 2,5,2',5'-tetrachlorobiphenyl co-treated with 2,4,5,2',5'-pentachlorobiphenyl co-treated with 2,2',3',4,4',5-hexachlorobiphenyl co-treated with 2,4,5,2',4',5'-hexachlorobiphenyl co-treated with PCB 180] results in increased expression of TOX3 mRNA (PMID 25510870)
- [2,4,4'-trichlorobiphenyl co-treated with 2,5,2',5'-tetrachlorobiphenyl co-treated with 2,4,5,2',5'-pentachlorobiphenyl co-treated with 2,2',3',4,4',5-hexachlorobiphenyl co-treated with 2,4,5,2',4',5'-hexachlorobiphenyl co-treated with PCB 180] results in decreased expression of TPGS1 mRNA (PMID 25510870)
- [2,4,4'-trichlorobiphenyl co-treated with 2,5,2',5'-tetrachlorobiphenyl co-treated with 2,4,5,2',5'-pentachlorobiphenyl co-treated with 2,2',3',4,4',5-hexachlorobiphenyl co-treated with 2,4,5,2',4',5'-hexachlorobiphenyl co-treated with PCB 180] results in decreased expression of TPM3 mRNA (PMID 25510870)
- [2,4,4'-trichlorobiphenyl co-treated with 2,5,2',5'-tetrachlorobiphenyl co-treated with 2,4,5,2',5'-pentachlorobiphenyl co-treated with 2,2',3',4,4',5-hexachlorobiphenyl co-treated with 2,4,5,2',4',5'-hexachlorobiphenyl co-treated with PCB 180] results in increased expression of TPM4 mRNA (PMID 25510870)
- [2,4,4'-trichlorobiphenyl co-treated with 2,5,2',5'-tetrachlorobiphenyl co-treated with 2,4,5,2',5'-pentachlorobiphenyl co-treated with 2,2',3',4,4',5-hexachlorobiphenyl co-treated with 2,4,5,2',4',5'-hexachlorobiphenyl co-treated with PCB 180] results in increased expression of TPX2 mRNA (PMID 25510870)
- [2,4,4'-trichlorobiphenyl co-treated with 2,5,2',5'-tetrachlorobiphenyl co-treated with 2,4,5,2',5'-pentachlorobiphenyl co-treated with 2,2',3',4,4',5-hexachlorobiphenyl co-treated with 2,4,5,2',4',5'-hexachlorobiphenyl co-treated with PCB 180] results in increased expression of TRAIP mRNA (PMID 25510870)
- [2,4,4'-trichlorobiphenyl co-treated with 2,5,2',5'-tetrachlorobiphenyl co-treated with 2,4,5,2',5'-pentachlorobiphenyl co-treated with 2,2',3',4,4',5-hexachlorobiphenyl co-treated with 2,4,5,2',4',5'-hexachlorobiphenyl co-treated with PCB 180] results in decreased expression of TRANK1 mRNA (PMID 25510870)
- [2,4,4'-trichlorobiphenyl co-treated with 2,5,2',5'-tetrachlorobiphenyl co-treated with 2,4,5,2',5'-pentachlorobiphenyl co-treated with 2,2',3',4,4',5-hexachlorobiphenyl co-treated with 2,4,5,2',4',5'-hexachlorobiphenyl co-treated with PCB 180] results in decreased expression of TRAV3-4 mRNA (PMID 25510870)
- [2,4,4'-trichlorobiphenyl co-treated with 2,5,2',5'-tetrachlorobiphenyl co-treated with 2,4,5,2',5'-pentachlorobiphenyl co-treated with 2,2',3',4,4',5-hexachlorobiphenyl co-treated with 2,4,5,2',4',5'-hexachlorobiphenyl co-treated with PCB 180] results in decreased expression of TRAV7-4 mRNA (PMID 25510870)
- [2,4,4'-trichlorobiphenyl co-treated with 2,5,2',5'-tetrachlorobiphenyl co-treated with 2,4,5,2',5'-pentachlorobiphenyl co-treated with 2,2',3',4,4',5-hexachlorobiphenyl co-treated with 2,4,5,2',4',5'-hexachlorobiphenyl co-treated with PCB 180] results in decreased expression of TRBV1 mRNA (PMID 25510870)
- [2,4,4'-trichlorobiphenyl co-treated with 2,5,2',5'-tetrachlorobiphenyl co-treated with 2,4,5,2',5'-pentachlorobiphenyl co-treated with 2,2',3',4,4',5-hexachlorobiphenyl co-treated with 2,4,5,2',4',5'-hexachlorobiphenyl co-treated with PCB 180] results in decreased expression of TRDN mRNA (PMID 25510870)
- [2,4,4'-trichlorobiphenyl co-treated with 2,5,2',5'-tetrachlorobiphenyl co-treated with 2,4,5,2',5'-pentachlorobiphenyl co-treated with 2,2',3',4,4',5-hexachlorobiphenyl co-treated with 2,4,5,2',4',5'-hexachlorobiphenyl co-treated with PCB 180] results in increased expression of TRIM59 mRNA (PMID 25510870)
- [2,4,4'-trichlorobiphenyl co-treated with 2,5,2',5'-tetrachlorobiphenyl co-treated with 2,4,5,2',5'-pentachlorobiphenyl co-treated with 2,2',3',4,4',5-hexachlorobiphenyl co-treated with 2,4,5,2',4',5'-hexachlorobiphenyl co-treated with PCB 180] results in increased expression of TRIOBP mRNA (PMID 25510870)
- [2,4,4'-trichlorobiphenyl co-treated with 2,5,2',5'-tetrachlorobiphenyl co-treated with 2,4,5,2',5'-pentachlorobiphenyl co-treated with 2,2',3',4,4',5-hexachlorobiphenyl co-treated with 2,4,5,2',4',5'-hexachlorobiphenyl co-treated with PCB 180] results in increased expression of TRIP13 mRNA (PMID 25510870)
- [2,4,4'-trichlorobiphenyl co-treated with 2,5,2',5'-tetrachlorobiphenyl co-treated with 2,4,5,2',5'-pentachlorobiphenyl co-treated with 2,2',3',4,4',5-hexachlorobiphenyl co-treated with 2,4,5,2',4',5'-hexachlorobiphenyl co-treated with PCB 180] results in increased expression of TROAP mRNA (PMID 25510870)
- [2,4,4'-trichlorobiphenyl co-treated with 2,5,2',5'-tetrachlorobiphenyl co-treated with 2,4,5,2',5'-pentachlorobiphenyl co-treated with 2,2',3',4,4',5-hexachlorobiphenyl co-treated with 2,4,5,2',4',5'-hexachlorobiphenyl co-treated with PCB 180] results in increased expression of TRP53 mRNA (PMID 25510870)
- [2,4,4'-trichlorobiphenyl co-treated with 2,5,2',5'-tetrachlorobiphenyl co-treated with 2,4,5,2',5'-pentachlorobiphenyl co-treated with 2,2',3',4,4',5-hexachlorobiphenyl co-treated with 2,4,5,2',4',5'-hexachlorobiphenyl co-treated with PCB 180] results in increased expression of TRP53 protein (PMID 25510870)
- [2,4,4'-trichlorobiphenyl co-treated with 2,5,2',5'-tetrachlorobiphenyl co-treated with 2,4,5,2',5'-pentachlorobiphenyl co-treated with 2,2',3',4,4',5-hexachlorobiphenyl co-treated with 2,4,5,2',4',5'-hexachlorobiphenyl co-treated with PCB 180] results in increased expression of TRP53I11 mRNA (PMID 25510870)
- [2,4,4'-trichlorobiphenyl co-treated with 2,5,2',5'-tetrachlorobiphenyl co-treated with 2,4,5,2',5'-pentachlorobiphenyl co-treated with 2,2',3',4,4',5-hexachlorobiphenyl co-treated with 2,4,5,2',4',5'-hexachlorobiphenyl co-treated with PCB 180] results in decreased expression of TRPC7 mRNA (PMID 25510870)
- [2,4,4'-trichlorobiphenyl co-treated with 2,5,2',5'-tetrachlorobiphenyl co-treated with 2,4,5,2',5'-pentachlorobiphenyl co-treated with 2,2',3',4,4',5-hexachlorobiphenyl co-treated with 2,4,5,2',4',5'-hexachlorobiphenyl co-treated with PCB 180] results in decreased expression of TSGA13 mRNA (PMID 25510870)
- [2,4,4'-trichlorobiphenyl co-treated with 2,5,2',5'-tetrachlorobiphenyl co-treated with 2,4,5,2',5'-pentachlorobiphenyl co-treated with 2,2',3',4,4',5-hexachlorobiphenyl co-treated with 2,4,5,2',4',5'-hexachlorobiphenyl co-treated with PCB 180] results in increased expression of TSHZ2 mRNA (PMID 25510870)
- [2,4,4'-trichlorobiphenyl co-treated with 2,5,2',5'-tetrachlorobiphenyl co-treated with 2,4,5,2',5'-pentachlorobiphenyl co-treated with 2,2',3',4,4',5-hexachlorobiphenyl co-treated with 2,4,5,2',4',5'-hexachlorobiphenyl co-treated with PCB 180] results in increased expression of TSPAN18 mRNA (PMID 25510870)
- [2,4,4'-trichlorobiphenyl co-treated with 2,5,2',5'-tetrachlorobiphenyl co-treated with 2,4,5,2',5'-pentachlorobiphenyl co-treated with 2,2',3',4,4',5-hexachlorobiphenyl co-treated with 2,4,5,2',4',5'-hexachlorobiphenyl co-treated with PCB 180] results in decreased expression of TSPAN2 mRNA (PMID 25510870)
- [2,4,4'-trichlorobiphenyl co-treated with 2,5,2',5'-tetrachlorobiphenyl co-treated with 2,4,5,2',5'-pentachlorobiphenyl co-treated with 2,2',3',4,4',5-hexachlorobiphenyl co-treated with 2,4,5,2',4',5'-hexachlorobiphenyl co-treated with PCB 180] results in decreased expression of TSPEAR mRNA (PMID 25510870)
- [2,4,4'-trichlorobiphenyl co-treated with 2,5,2',5'-tetrachlorobiphenyl co-treated with 2,4,5,2',5'-pentachlorobiphenyl co-treated with 2,2',3',4,4',5-hexachlorobiphenyl co-treated with 2,4,5,2',4',5'-hexachlorobiphenyl co-treated with PCB 180] results in increased expression of TTC28 mRNA (PMID 25510870)
- [2,4,4'-trichlorobiphenyl co-treated with 2,5,2',5'-tetrachlorobiphenyl co-treated with 2,4,5,2',5'-pentachlorobiphenyl co-treated with 2,2',3',4,4',5-hexachlorobiphenyl co-treated with 2,4,5,2',4',5'-hexachlorobiphenyl co-treated with PCB 180] results in decreased expression of TTC3 mRNA (PMID 25510870)
- [2,4,4'-trichlorobiphenyl co-treated with 2,5,2',5'-tetrachlorobiphenyl co-treated with 2,4,5,2',5'-pentachlorobiphenyl co-treated with 2,2',3',4,4',5-hexachlorobiphenyl co-treated with 2,4,5,2',4',5'-hexachlorobiphenyl co-treated with PCB 180] results in decreased expression of TTC36 mRNA (PMID 25510870)
- [2,4,4'-trichlorobiphenyl co-treated with 2,5,2',5'-tetrachlorobiphenyl co-treated with 2,4,5,2',5'-pentachlorobiphenyl co-treated with 2,2',3',4,4',5-hexachlorobiphenyl co-treated with 2,4,5,2',4',5'-hexachlorobiphenyl co-treated with PCB 180] results in decreased expression of TTC39A mRNA (PMID 25510870)
- [2,4,4'-trichlorobiphenyl co-treated with 2,5,2',5'-tetrachlorobiphenyl co-treated with 2,4,5,2',5'-pentachlorobiphenyl co-treated with 2,2',3',4,4',5-hexachlorobiphenyl co-treated with 2,4,5,2',4',5'-hexachlorobiphenyl co-treated with PCB 180] results in increased expression of TTF2 mRNA (PMID 25510870)
- [2,4,4'-trichlorobiphenyl co-treated with 2,5,2',5'-tetrachlorobiphenyl co-treated with 2,4,5,2',5'-pentachlorobiphenyl co-treated with 2,2',3',4,4',5-hexachlorobiphenyl co-treated with 2,4,5,2',4',5'-hexachlorobiphenyl co-treated with PCB 180] results in increased expression of TTK mRNA (PMID 25510870)
- [2,4,4'-trichlorobiphenyl co-treated with 2,5,2',5'-tetrachlorobiphenyl co-treated with 2,4,5,2',5'-pentachlorobiphenyl co-treated with 2,2',3',4,4',5-hexachlorobiphenyl co-treated with 2,4,5,2',4',5'-hexachlorobiphenyl co-treated with PCB 180] results in decreased expression of TTLL13 mRNA (PMID 25510870)
- [2,4,4'-trichlorobiphenyl co-treated with 2,5,2',5'-tetrachlorobiphenyl co-treated with 2,4,5,2',5'-pentachlorobiphenyl co-treated with 2,2',3',4,4',5-hexachlorobiphenyl co-treated with 2,4,5,2',4',5'-hexachlorobiphenyl co-treated with PCB 180] results in decreased expression of TTLL5 mRNA (PMID 25510870)
- [2,4,4'-trichlorobiphenyl co-treated with 2,5,2',5'-tetrachlorobiphenyl co-treated with 2,4,5,2',5'-pentachlorobiphenyl co-treated with 2,2',3',4,4',5-hexachlorobiphenyl co-treated with 2,4,5,2',4',5'-hexachlorobiphenyl co-treated with PCB 180] results in decreased expression of TTLL7 mRNA (PMID 25510870)
- [2,4,4'-trichlorobiphenyl co-treated with 2,5,2',5'-tetrachlorobiphenyl co-treated with 2,4,5,2',5'-pentachlorobiphenyl co-treated with 2,2',3',4,4',5-hexachlorobiphenyl co-treated with 2,4,5,2',4',5'-hexachlorobiphenyl co-treated with PCB 180] results in decreased expression of TTPA mRNA (PMID 25510870)
- [2,4,4'-trichlorobiphenyl co-treated with 2,5,2',5'-tetrachlorobiphenyl co-treated with 2,4,5,2',5'-pentachlorobiphenyl co-treated with 2,2',3',4,4',5-hexachlorobiphenyl co-treated with 2,4,5,2',4',5'-hexachlorobiphenyl co-treated with PCB 180] results in decreased expression of TTR mRNA (PMID 25510870)
- [2,4,4'-trichlorobiphenyl co-treated with 2,5,2',5'-tetrachlorobiphenyl co-treated with 2,4,5,2',5'-pentachlorobiphenyl co-treated with 2,2',3',4,4',5-hexachlorobiphenyl co-treated with 2,4,5,2',4',5'-hexachlorobiphenyl co-treated with PCB 180] results in decreased expression of TUBA3A mRNA (PMID 25510870)
- [2,4,4'-trichlorobiphenyl co-treated with 2,5,2',5'-tetrachlorobiphenyl co-treated with 2,4,5,2',5'-pentachlorobiphenyl co-treated with 2,2',3',4,4',5-hexachlorobiphenyl co-treated with 2,4,5,2',4',5'-hexachlorobiphenyl co-treated with PCB 180] results in decreased expression of TUBA8 mRNA (PMID 25510870)
- [2,4,4'-trichlorobiphenyl co-treated with 2,5,2',5'-tetrachlorobiphenyl co-treated with 2,4,5,2',5'-pentachlorobiphenyl co-treated with 2,2',3',4,4',5-hexachlorobiphenyl co-treated with 2,4,5,2',4',5'-hexachlorobiphenyl co-treated with PCB 180] results in increased expression of TUBA-RS1 mRNA (PMID 25510870)
- [2,4,4'-trichlorobiphenyl co-treated with 2,5,2',5'-tetrachlorobiphenyl co-treated with 2,4,5,2',5'-pentachlorobiphenyl co-treated with 2,2',3',4,4',5-hexachlorobiphenyl co-treated with 2,4,5,2',4',5'-hexachlorobiphenyl co-treated with PCB 180] results in decreased expression of TUBG2 mRNA (PMID 25510870)
- [2,4,4'-trichlorobiphenyl co-treated with 2,5,2',5'-tetrachlorobiphenyl co-treated with 2,4,5,2',5'-pentachlorobiphenyl co-treated with 2,2',3',4,4',5-hexachlorobiphenyl co-treated with 2,4,5,2',4',5'-hexachlorobiphenyl co-treated with PCB 180] results in increased expression of TUG1 mRNA (PMID 25510870)
- [2,4,4'-trichlorobiphenyl co-treated with 2,5,2',5'-tetrachlorobiphenyl co-treated with 2,4,5,2',5'-pentachlorobiphenyl co-treated with 2,2',3',4,4',5-hexachlorobiphenyl co-treated with 2,4,5,2',4',5'-hexachlorobiphenyl co-treated with PCB 180] results in increased expression of TYMS-PS mRNA (PMID 25510870)
- [2,4,4'-trichlorobiphenyl co-treated with 2,5,2',5'-tetrachlorobiphenyl co-treated with 2,4,5,2',5'-pentachlorobiphenyl co-treated with 2,2',3',4,4',5-hexachlorobiphenyl co-treated with 2,4,5,2',4',5'-hexachlorobiphenyl co-treated with PCB 180] results in decreased expression of UAP1L1 mRNA (PMID 25510870)
- [2,4,4'-trichlorobiphenyl co-treated with 2,5,2',5'-tetrachlorobiphenyl co-treated with 2,4,5,2',5'-pentachlorobiphenyl co-treated with 2,2',3',4,4',5-hexachlorobiphenyl co-treated with 2,4,5,2',4',5'-hexachlorobiphenyl co-treated with PCB 180] results in increased expression of UBE2C mRNA (PMID 25510870)
- [2,4,4'-trichlorobiphenyl co-treated with 2,5,2',5'-tetrachlorobiphenyl co-treated with 2,4,5,2',5'-pentachlorobiphenyl co-treated with 2,2',3',4,4',5-hexachlorobiphenyl co-treated with 2,4,5,2',4',5'-hexachlorobiphenyl co-treated with PCB 180] results in increased expression of UBE2T mRNA (PMID 25510870)
- [2,4,4'-trichlorobiphenyl co-treated with 2,5,2',5'-tetrachlorobiphenyl co-treated with 2,4,5,2',5'-pentachlorobiphenyl co-treated with 2,2',3',4,4',5-hexachlorobiphenyl co-treated with 2,4,5,2',4',5'-hexachlorobiphenyl co-treated with PCB 180] results in decreased expression of UBE2W mRNA (PMID 25510870)
- [2,4,4'-trichlorobiphenyl co-treated with 2,5,2',5'-tetrachlorobiphenyl co-treated with 2,4,5,2',5'-pentachlorobiphenyl co-treated with 2,2',3',4,4',5-hexachlorobiphenyl co-treated with 2,4,5,2',4',5'-hexachlorobiphenyl co-treated with PCB 180] results in increased expression of UBN2 mRNA (PMID 25510870)
- [2,4,4'-trichlorobiphenyl co-treated with 2,5,2',5'-tetrachlorobiphenyl co-treated with 2,4,5,2',5'-pentachlorobiphenyl co-treated with 2,2',3',4,4',5-hexachlorobiphenyl co-treated with 2,4,5,2',4',5'-hexachlorobiphenyl co-treated with PCB 180] results in decreased expression of UHMK1 mRNA (PMID 25510870)
- [2,4,4'-trichlorobiphenyl co-treated with 2,5,2',5'-tetrachlorobiphenyl co-treated with 2,4,5,2',5'-pentachlorobiphenyl co-treated with 2,2',3',4,4',5-hexachlorobiphenyl co-treated with 2,4,5,2',4',5'-hexachlorobiphenyl co-treated with PCB 180] results in increased expression of UHRF1 mRNA (PMID 25510870)
- [2,4,4'-trichlorobiphenyl co-treated with 2,5,2',5'-tetrachlorobiphenyl co-treated with 2,4,5,2',5'-pentachlorobiphenyl co-treated with 2,2',3',4,4',5-hexachlorobiphenyl co-treated with 2,4,5,2',4',5'-hexachlorobiphenyl co-treated with PCB 180] results in decreased expression of UIMC1 mRNA (PMID 25510870)
- [2,4,4'-trichlorobiphenyl co-treated with 2,5,2',5'-tetrachlorobiphenyl co-treated with 2,4,5,2',5'-pentachlorobiphenyl co-treated with 2,2',3',4,4',5-hexachlorobiphenyl co-treated with 2,4,5,2',4',5'-hexachlorobiphenyl co-treated with PCB 180] results in increased expression of ULBP1 mRNA (PMID 25510870)
- [2,4,4'-trichlorobiphenyl co-treated with 2,5,2',5'-tetrachlorobiphenyl co-treated with 2,4,5,2',5'-pentachlorobiphenyl co-treated with 2,2',3',4,4',5-hexachlorobiphenyl co-treated with 2,4,5,2',4',5'-hexachlorobiphenyl co-treated with PCB 180] results in increased expression of UNC45B mRNA (PMID 25510870)
- [2,4,4'-trichlorobiphenyl co-treated with 2,5,2',5'-tetrachlorobiphenyl co-treated with 2,4,5,2',5'-pentachlorobiphenyl co-treated with 2,2',3',4,4',5-hexachlorobiphenyl co-treated with 2,4,5,2',4',5'-hexachlorobiphenyl co-treated with PCB 180] results in decreased expression of UNC80 mRNA (PMID 25510870)
- [2,4,4'-trichlorobiphenyl co-treated with 2,5,2',5'-tetrachlorobiphenyl co-treated with 2,4,5,2',5'-pentachlorobiphenyl co-treated with 2,2',3',4,4',5-hexachlorobiphenyl co-treated with 2,4,5,2',4',5'-hexachlorobiphenyl co-treated with PCB 180] results in decreased expression of UQCR10 mRNA (PMID 25510870)
- [2,4,4'-trichlorobiphenyl co-treated with 2,5,2',5'-tetrachlorobiphenyl co-treated with 2,4,5,2',5'-pentachlorobiphenyl co-treated with 2,2',3',4,4',5-hexachlorobiphenyl co-treated with 2,4,5,2',4',5'-hexachlorobiphenyl co-treated with PCB 180] results in decreased expression of UQCR11 mRNA (PMID 25510870)
- [2,4,4'-trichlorobiphenyl co-treated with 2,5,2',5'-tetrachlorobiphenyl co-treated with 2,4,5,2',5'-pentachlorobiphenyl co-treated with 2,2',3',4,4',5-hexachlorobiphenyl co-treated with 2,4,5,2',4',5'-hexachlorobiphenyl co-treated with PCB 180] results in decreased expression of UQCRH mRNA (PMID 25510870)
- [2,4,4'-trichlorobiphenyl co-treated with 2,5,2',5'-tetrachlorobiphenyl co-treated with 2,4,5,2',5'-pentachlorobiphenyl co-treated with 2,2',3',4,4',5-hexachlorobiphenyl co-treated with 2,4,5,2',4',5'-hexachlorobiphenyl co-treated with PCB 180] results in decreased expression of URAD mRNA (PMID 25510870)
- [2,4,4'-trichlorobiphenyl co-treated with 2,5,2',5'-tetrachlorobiphenyl co-treated with 2,4,5,2',5'-pentachlorobiphenyl co-treated with 2,2',3',4,4',5-hexachlorobiphenyl co-treated with 2,4,5,2',4',5'-hexachlorobiphenyl co-treated with PCB 180] results in increased expression of URB1 mRNA (PMID 25510870)
- [2,4,4'-trichlorobiphenyl co-treated with 2,5,2',5'-tetrachlorobiphenyl co-treated with 2,4,5,2',5'-pentachlorobiphenyl co-treated with 2,2',3',4,4',5-hexachlorobiphenyl co-treated with 2,4,5,2',4',5'-hexachlorobiphenyl co-treated with PCB 180] results in increased expression of URB2 mRNA (PMID 25510870)
- [2,4,4'-trichlorobiphenyl co-treated with 2,5,2',5'-tetrachlorobiphenyl co-treated with 2,4,5,2',5'-pentachlorobiphenyl co-treated with 2,2',3',4,4',5-hexachlorobiphenyl co-treated with 2,4,5,2',4',5'-hexachlorobiphenyl co-treated with PCB 180] results in decreased expression of USH1C mRNA (PMID 25510870)
- [2,4,4'-trichlorobiphenyl co-treated with 2,5,2',5'-tetrachlorobiphenyl co-treated with 2,4,5,2',5'-pentachlorobiphenyl co-treated with 2,2',3',4,4',5-hexachlorobiphenyl co-treated with 2,4,5,2',4',5'-hexachlorobiphenyl co-treated with PCB 180] results in decreased expression of USP17LA mRNA (PMID 25510870)
- [2,4,4'-trichlorobiphenyl co-treated with 2,5,2',5'-tetrachlorobiphenyl co-treated with 2,4,5,2',5'-pentachlorobiphenyl co-treated with 2,2',3',4,4',5-hexachlorobiphenyl co-treated with 2,4,5,2',4',5'-hexachlorobiphenyl co-treated with PCB 180] results in decreased expression of USP31 mRNA (PMID 25510870)
